hmp
Escherichia coli K-12 MG1655, RegulonDB 14.5

Location: 2685835-2687025, forward strand
Promoter sequences: the transcription start is the capital letter

Genes in order:
1. hmp (b2552): nitric oxide dioxygenase

Transcription units:
- hmp, from promoter hmpp (sigma38), start -38 from hmp, sequence tttctgaaaaacaccaaagaaccatttacattgcagggctattttttataagatgcatttGagatacatcaattaagatgc; activated by ppGpp, MetR, DksA; repressed by NsrR, FNR, [2Fe-2S] cluster, SdsN. Strong evidence, PMID 6190704, 9197421, 9767577, 23824318.
